Organism: Mus musculus

Receptors in cell-cell communication lists:
Itga2b+Itgb3: listed by CellChatDB v2, LIANA mouse consensus; TENASCIN signalling; ecm-receptor; KEGG: mmu04512
Itga8+Itgb1: listed by CellChatDB v2, LIANA mouse consensus; TENASCIN signalling; ecm-receptor; KEGG: mmu04512
Itga9+Itgb1: listed by CellChatDB v2, LIANA mouse consensus; TENASCIN signalling; ecm-receptor; KEGG: mmu04512
Itgav+Itgb3: listed by CellChatDB v2, LIANA mouse consensus; TENASCIN signalling; ecm-receptor; KEGG: mmu04512
Itgav+Itgb6: listed by CellChatDB v2, LIANA mouse consensus; TENASCIN signalling; ecm-receptor; KEGG: mmu04512
Sdc1 (Syndecan-1): listed by CellChatDB v2, LIANA mouse consensus; TENASCIN signalling; ecm-receptor; KEGG: mmu04512
Sdc4 (Syndecan-4): listed by CellChatDB v2; TENASCIN signalling; ecm-receptor; KEGG: mmu04512

Ligand: Tnxb